Candidate Homo sapiens genes, from OCR of the figure and alias matching: GRB2, EGFR, PTEN, MTOR, ELK1, SRF

Caption: Ras signaling is involved in numerous cellular functions, including cell proliferation, apoptosis, migration, fate specification, and differentiation. A key Ras effector pathway is the mitogen-activated protein kinase (MAPK), Raf-MEK-ERK pathway. EGF binds to the extracellular domain of the epidermal growth factor receptor (EGFR), a receptor tyrosine kinase (RTK). The signal is transmitted through the transmembrane domain resulting in EGFR dimerization and activation. Activated EGFR recruits the son of sevenless (SOS), a guanine nucleotide exchange factor (GEF), to its phosphorylated C-terminal tail via the adaptor proteins, SH2-adaptor protein (SHC) and growth factor receptor-bound protein 2 (Grb2). GEF exchanges GDP by GTP, activating Ras. Active, GTP-loaded Ras dimerizes and binds Raf, thereby promoting Raf dimerization and activation. Active Raf dimer phosphorylates and activates mitogen-activated protein kinase kinase 1 and 2 (MEK1/2), which induces ERK1/2 activation. Transcription factor Elk-1 is among ERK1/2 many downstream phosphorylation targets. Elk-1 binds to its cofactor, a dimer of serum response factor (SRF), leading to transcription activation and cell proliferation. Active GTP-bound Ras regulates a number of signaling pathways; among these is phosphatidylinositol 3-kinase (PI3K). PI3K is a heterodimer with a regulatory (p85) and catalytic (p110) subunits (not shown here). RTKs recruit the p85 subunit of PI3K. Ras activates p110 independently of p85 []. PI3K phosphorylates phosphatidylinositol-4,5-bisphosphate (PIP2) to phosphatidylinositol-3,4,5-trisphosphate (PIP3), a process which can be reversed by the action of phosphatase and tensin homologue (PTEN). PIP3 recruits Phosphoinositide-dependent kinase-1 (PDK1) that phosphorylates a serine/threonine kinase, Akt (also known as PKB, protein kinase B) in the plasma membrane. This further induces the activation of mammalian target of rapamycin (mTOR) complex, one of the major pathways leading to cell growth. This pathway plays important roles in Ras-mediated cell survival and proliferation.
Paper: The structural basis for cancer treatment decisions. Ruth Nussinov, et al. Oncotarget. 2014 Sep;5(17):7285-7302. PMC4202123, Figure 1
Pathway figure: Structural basis for cancer treatment decisions
